# hsa-miR-1247-5p

Organism: Homo sapiens
Source: DIANA-TarBase

Experimentally supported targets (9):
- MOB1B (MOB kinase activator 1B)
- ANPEP (alanyl aminopeptidase, membrane)
- BAIAP2 (BAR/IMD domain containing adaptor protein 2)
- ERP29 (endoplasmic reticulum protein 29)
- PPP1CB (protein phosphatase 1 catalytic subunit beta)
- ALPK3 (alpha kinase 3)
- ZNF496 (zinc finger protein 496)
- MAPKAP1 (MAPK associated protein 1)
- CDH2 (cadherin 2)
